Caption: Schematic diagram showing the ameliorating effect of EGCG on NaOH-induced mouse RAU through the TLR4/MyD88/NF-κB pathway
Paper: The study of the therapeutic effect and preliminary mechanism of EGCG on recurrent aphthous ulcer. XueDi You, et al. Sci Rep. 2025;15(NA). PMC12753837, F8
Pathway figure: Study of the therapeutic effect and preliminary mechanism of EGCG on recurrent aphthous ulcer
